IMP biosynthesis via de novo pathway in Sinorhizobium fredii (strain HH103)

Class: Purine metabolism

Sub-pathway: 5-amino-1-(5-phospho-D-ribosyl)imidazole from N(2)-formyl-N(1)-(5-phospho-D-ribosyl)glycinamide
Step 1 of 2: Phosphoribosylformylglycinamidine synthase subunit PurL, gene purL (SFHH103_01516), UniProt Q9KH12, EC 6.3.5.3
  N(2)-formyl-N(1)-(5-phospho-beta-D-ribosyl)glycinamide + L-glutamine + ATP + H2O = 2-formamido-N(1)-(5-O-phospho-beta-D-ribosyl)acetamidine + L-glutamate + ADP + phosphate + H(+) [RHEA:17129]
  Location: Cytoplasm
  Evidence for the pathway: by sequence model
